Tfec: innate immunity interactions
Curated in InnateDB. Organism: Mus musculus.

- Tfec interacts with Cebpd (physical association; Tfec dna). chromatin immunoprecipitation array, macrophage, bone marrow, PMID 19270711